MNXR113915: S-adenosyl-L-methionine:6-hydroxytryprostatin B O-methyltransferase

Reaction: 6-hydroxytryprostatin B + S-adenosyl-L-methionine = tryprostatin A + S-adenosyl-L-homocysteine + H(+)
Mass and charge balanced.
EC numbers: 2.1.1.293 (6-hydroxytryprostatin B O-methyltransferase)

The same reaction in each source database:
- KEGG R10588 (S-adenosyl-L-methionine:6-hydroxytryprostatin B O-methyltransferase): S-Adenosyl-L-methionine + 6-Hydroxytryprostatin B <=> S-Adenosyl-L-homocysteine + Tryprostatin A
- MetaCyc RXN-14927: S-adenosyl-L-methionine + 6-hydroxytryprostatin B => S-adenosyl-L-homocysteine + tryprostatin A + H+
- Rhea 37903: 6-hydroxytryprostatin B + S-adenosyl-L-methionine = tryprostatin A + S-adenosyl-L-homocysteine + H(+)
- ModelSEED rxn40344 (S-adenosyl-L-methionine:6-hydroxytryprostatin B O-methyltransferase): S-Adenosyl-L-methionine + 6-Hydroxytryprostatin B = S-Adenosyl-homocysteine + H+ + Tryprostatin A
